Pathway figure: PI3K pathway activation and cell-cycle in tumor cells
Paper: A combination of the PI3K pathway inhibitor plus cell cycle pathway inhibitor to combat endocrine resistance in hormone receptor-positive breast cancer: a genomic algorithm-based treatment approach. Anita Gul, et al. Am J Cancer Res. 2018;8(12):2359-2376. PMC6325472, F1
Candidate Homo sapiens genes, from OCR of the figure and alias matching: PTEN, GSK3B, CDK6, CDK4, C2, CSH2, PI3

Caption: A. The Mechanistic relationship between PI3K pathway activation and cell-cycle in tumor cells: PI3K signaling engages AKT, which drives mTORC1 CAP-dependent mRNA translation encoding CYCLIN D1/D2/D3. CYCLIN D1/D2/D3 bind CDK4/6 to promote RB phosphorylation, which depresses E2F transcription factor to drive expression of genes that promote proliferation and suppress apoptosis. CDK6 can phosphorylate FOXOM1 to enhance FOXOM1 stability, which suppresses senescence. Blue: FDA approved drugs and RED: Active in a clinical trial. B. Intramolecular interactions between PIK3CA and PIK3R1: Domain-specific regulation of PIK3CA (a p110α catalytic subunit of PI3K) by PIK3R1 (p85α regulatory subunit of PI3K) as scaffolds for regulated complex formation. Distribution of some important non-synonymous mutations of PIK3CA and PIK3R1 were depicted.
